cobalt/nickel transport system ATP-binding protein
KEGG ortholog K02006
Symbol: cbiO

Pathways
* ABC transporters (map02010)

Functional classification
* KEGG Orthology (KO) > Brite Hierarchies > Protein families: signaling and cellular processes > Transporters
* Transporters > ABC transporters, prokaryotic type > Metallic cation, iron-siderophore and vitamin B12 transporters > Cobalt transporter
* Transporters > ABC transporters, prokaryotic type > Metallic cation, iron-siderophore and vitamin B12 transporters > Nickel transporter

Genes in model organisms
* Synechocystis sp. PCC 6803: sll0385

Cross-references
* COG: COG1122
* TC: 3.A.1.18 3.A.1.22 3.A.1.23

References
* Roth JR et al. Characterization of the cobalamin (vitamin B12) biosynthetic genes of Salmonella typhimurium. J Bacteriol 175:3303-16 (1993) PMID:8501034
* Rodionov DA et al. Comparative and functional genomic analysis of prokaryotic nickel and cobalt uptake transporters: evidence for a novel group of ATP-binding cassette transporters. J Bacteriol 188:317-27 (2006) doi:10.1128/JB.188.1.317-327.2006
* Chen YY and Burne RA. Identification and characterization of the nickel uptake system for urease biogenesis in Streptococcus salivarius 57.I. J Bacteriol 185:6773-9 (2003) doi:10.1128/JB.185.23.6773-6779.2003
